Ndufa8 (MGI:MGI:1915625)
GO-CAM causal activity model. Organism: Mus musculus.

Annotated activities:
- Ndufa8 has protein-containing complex binding [PMID 23209302]
Other statements:
- Ndufa8 (located in mitochondrial inner membrane) [PMID 12865426]
- Ndufa8 (located in mitochondrion (part of brain)) [PMID 14651853]
- Ndufa8 (located in mitochondrion (part of heart)) [PMID 14651853]
- Ndufa8 (located in mitochondrion (part of liver)) [PMID 14651853]
- Ndufa8 (located in mitochondrion (part of metanephros)) [PMID 14651853]
- Ndufa8 (located in mitochondrion) [PMID 18614015]